aspirin triggered resolvin D biosynthesis

Organism: Homo sapiens
Source: HumanCyc 17.1

Steps:
1. oxygen + docosahexaenoate => 17R-H(p)docosahexaenoate (EC 1.13.11; RXN66-498)
   enzyme: 17R-hydroperoxy DHA synthase, encoded by PTGS2; located in membrane; evidence: experimental, PMID 12391014. Note: Prostaglandin-endoperoxide synthase (PTGS), also known as cyclooxygenase (COX) is the rate limiting enzyme in the biosynthesis of prostaglandins. It is a homodimeric membrane bound enzyme that catalyzes the synthesis of prostaglandin-H2 from free arachidonate [PMID 23441213]. The reaction involves both cyclooxygenase and hydroperoxidase activity [PMID 7947975]. The cyclooxygenase activity incorporates two atoms of oxygen into arachidonic acid. A labile peroxide intermediate is formed which is reduced to the corresponding alcohol by hydroperoxidase activity [PMID 1587858]. Arachidonic acid is released from membrane phospholipids by the enzymatic activity of phospholipase A2. There are two isozymes of COX encoded by distinct gene products though the proteins are highly homologous in sequence: COX-1 and COX-2 which differ in their regulation of expression and tissue distribution [PMID 8365485]. COX-2 is rapidly induced by proinflammatory mediators such as cytokines, bacterial endotoxin and other agents [PMID 12205039]. It plays a role in ovulation and childbirth [PMID 12213900]. COX-2 is a target of nonsteroidal anti-inflammatory drugs like aspirin [PMID 12545150]. Aspirin irreversibly acetylates COX-2 which loses the ability to generate prostaglandin intermediates but retains oxygenase activity. S-nitrosylation by inducible nitric oxide synthase or statins, have the same effect [PMID 16373578][PMID 2107175]. The retained oxygenase activity of COX-2 gives rise to the synthesis of a range of anti-inflammatory mediators derived from ω3 and ω6 fatty acids [PMID 7568157][PMID 15753205]. COX-2 expression is upregulated in many cancers [PMID 12498388].
2. H2O + 17R-H(p)docosahexaenoate => 4S-Hydroperoxy,17R-H-docosahexaenoate + 2 H+ (EC 1.13.11.34; RXN66-503)
   enzyme: 4S-Hydroperoxy,17R-H-DHA synthase, encoded by ALOX5; evidence: experimental, PMID 12391014. Note: Mammalian lipoxygenases oxidize fatty acids esterified to cellular membranes. Specifically, they catalyze the insertion of molecular oxygen into arachidonate at carbons 5,12 or 15 and have been designated arachidonate 5-lipoxygenase, arachidonate 12-lipoxygenase and arachidonate 15-lipoxygenase respectively. These enzymes also catalyze the formation of epoxide intermediates which make di- and tri-hydroxy acids such as leukotrienes and lipoxins [PMID 3012557]. Arachidonate 5-lipoxygenase (ALOX5), a non-heme iron dioxygenase catalyzes the first two steps in the synthesis of leukotrienes and is a key regulatory enzyme in this pathway [PMID 3006030]. Depending on cellular activation it may be located in the cytosol or nucleus. The increased Ca2+ concentration of activated cells promotes translocation of ALOX5 to the nuclear membrane [PMID 3118366]. This membrane localization results in binding to 5-lipoxygenase activating protein (FLAP), an integral nuclear membrane protein that acts as a scaffold to tether leukotriene synthetic enzymes in a multi-protein complex [PMID 19075240]. The enzyme is phosphorylated by p38-dependent MAPK2 in an arachidonate dependent manner [PMID 10779545]. ALOX5 is also a key enzyme in biosynthesis of (4Z,7Z,10Z,13Z,16Z,19Z)-docosahexaenoate derived anti-inflammatory compounds [PMID 12391014].
3. 4S-Hydroperoxy,17R-H-docosahexaenoate => H2O + 4(5)-epoxy-17R-H-docosahexaenoate (EC 1.13.11.34; RXN66-504)
   enzyme: (17R)-hydroxydocosahexaenoate 4-lipoxygenase, encoded by ALOX5
4. H2O + H+ + 4(5)-epoxy-17R-H-docosahexaenoate => aspirin triggered resolvin D3 (EC 3.3.2; RXN66-505)
   no enzyme is linked to this step in the database
5. H2O + 17R-H(p)docosahexaenoate => 2 H+ + 7S-Hydroperoxy,17R-H-docosahexaenoate (EC 1.13.11.34; RXN66-499)
   enzyme: 7s-hydroperoxy,17R-H-DHA synthase, encoded by ALOX5; evidence: experimental, PMID 12391014. Note: Mammalian lipoxygenases oxidize fatty acids esterified to cellular membranes. Specifically, they catalyze the insertion of molecular oxygen into arachidonate at carbons 5,12 or 15 and have been designated arachidonate 5-lipoxygenase, arachidonate 12-lipoxygenase and arachidonate 15-lipoxygenase respectively. These enzymes also catalyze the formation of epoxide intermediates which make di- and tri-hydroxy acids such as leukotrienes and lipoxins [PMID 3012557]. Arachidonate 5-lipoxygenase (ALOX5), a non-heme iron dioxygenase catalyzes the first two steps in the synthesis of leukotrienes and is a key regulatory enzyme in this pathway [PMID 3006030]. Depending on cellular activation it may be located in the cytosol or nucleus. The increased Ca2+ concentration of activated cells promotes translocation of ALOX5 to the nuclear membrane [PMID 3118366]. This membrane localization results in binding to 5-lipoxygenase activating protein (FLAP), an integral nuclear membrane protein that acts as a scaffold to tether leukotriene synthetic enzymes in a multi-protein complex [PMID 19075240]. The enzyme is phosphorylated by p38-dependent MAPK2 in an arachidonate dependent manner [PMID 10779545]. ALOX5 is also a key enzyme in biosynthesis of (4Z,7Z,10Z,13Z,16Z,19Z)-docosahexaenoate derived anti-inflammatory compounds [PMID 12391014].
   follows step 1
6. 7S-Hydroperoxy,17R-H-docosahexaenoate => H2O + 7(8)-epoxy-17R-H-docosahexaenoate (EC 1.13.11.34; RXN66-500)
   enzyme: (17R)-hydroxydocosahexaenoate 7-lipoxygenase, encoded by ALOX5
7. H2O + H+ + 7(8)-epoxy-17R-H-docosahexaenoate => aspirin triggered resolvin D2 (EC 3.3.2; RXN66-502)
   no enzyme is linked to this step in the database
8. H2O + H+ + 7(8)-epoxy-17R-H-docosahexaenoate => aspirin triggered resolvin D1 (EC 3.3.2; RXN66-501)
   no enzyme is linked to this step in the database
   follows step 6
9. H2O + H+ + 4(5)-epoxy-17R-H-docosahexaenoate => aspirin triggered resolvin D4 (EC 3.3.2; RXN66-506)
   no enzyme is linked to this step in the database
   follows step 3

Genes (2): PTGS2, ALOX5

Identifier: PWY66-395
Pathway class: Specialized Pro-resolving Mediators Biosynthesis
Evidence: experimental
References: PMID 12391014

Summary:
General Background The ω 3 polyunsaturated fatty acids are known to be essential for proper neuronal and immune function. Deficiencies in these important fatty acids are associated with mental dysfunction, cardiovascular disorders, cancer and other diseases. A new class of aspirin-triggered lipid based anti-inflammatory mediators derived from the ω 3 fatty acids (5Z,8Z,11Z,14Z,17Z)-icosapentaenoate and (4Z,7Z,10Z,13Z,16Z,19Z)-docosahexaenoate have recently been identified. They have been termed resolvins (resolution phase interaction products) and those derived from DHA are termed the D-series resolvins [PMID 15726828]. These endogenous mediators have a wide distribution in leukocytes, brain and glial cells. Aspirin has well known anti-inflammatory, antipyretic functions and anticoagulant functions. It is often prescribed long-term, at low doses, to help prevent heart attacks, strokes, and blood clot formation in high risk patients. Aspirin may also prevent the occurrence of certain types of cancer. Aspirin exerts its actions by the inhibition of both COX-1 and COX-2 which has a negative effect on prostaglandin synthesis. It irreversibly acetylates COX-2 which loses the ability to generate prostaglandin intermediates. However, COX-2 retains oxygenase activity which results in the production of various types of anti-inflammatory mediators. About this Pathway Unesterified DHA is released from phosphatidylethanolamine and converted via aspirin acetylated COX-2 to 17R-hydroperoxy-DHA [PMID 15726828]. This has been observed in human microvascular endothelial cells. 5-lipoxygenation inserts hydroperoxy at either the 4 or 7 position resulting in the formation of two intermediates. These are rapidly converted to the 4,5 epoxide and 7,8 epoxide respectively giving rise to the17R series resolvins [PMID 12590139]. During ischemic conditions like stroke or coronary thrombosis, there is leukocyte infiltration and release of pro-inflammatory cytokines which contribute to tissue damage. Ischemia also causes release of DHA from membrane phospholipids. Aspirin mediated biosynthesis of the 17R series resolvins facilitate can inhibit both leukocyte infiltration and cytokine expression [PMID 15726828]. There is also a de novo 17S resolvin synthesis pathway that occurs in the absence of aspirin (see resolvin D biosynthesis).
